MNXR196135: (2E,6E)-farnesyl-diphosphate diphosphate-lyase [(3S,6E)-nerolidol-forming]

Reaction: diphosphate + (3S,6E)-nerolidol = (2E,6E)-farnesyl diphosphate + H2O
Mass and charge balanced.
Compounds:
- diphosphate (MNXM11; chebi:33019), HO7P2, charge -3, SMILES [H]OP(=O)([O-])OP(=O)([O-])[O-]
- (3S,6E)-nerolidol (MNXM735062; chebi:59958), C15H26O, charge 0, SMILES C=C[C@@](C)(O)CC/C=C(\C)CCC=C(C)C
- (2E,6E)-farnesyl diphosphate (MNXM1363833; chebi:175763), C15H25O7P2, charge -3, SMILES CC(C)=CCC/C(C)=C/CC/C(C)=C/COP(=O)([O-])OP(=O)([O-])[O-]
- H2O (WATER; mnx:WATER), H2O, charge 0, SMILES [H]O[H]
EC numbers: 4.2.3.48 ((3S,6E)-nerolidol synthase)

The same reaction in each source database:
- KEGG R08374 ((2E,6E)-farnesyl-diphosphate diphosphate-lyase [(3S,6E)-nerolidol-forming]): trans,trans-Farnesyl diphosphate + H2O <=> Nerolidol + Diphosphate
- MetaCyc RXN-8616: (2E,6E)-farnesyl diphosphate + H2O => (3S,6E)-nerolidol + diphosphate
- Rhea 27530: (2E,6E)-farnesyl diphosphate + H2O = (3S,6E)-nerolidol + diphosphate
- ModelSEED rxn11885 ((2E,6E)-farnesyl-diphosphate diphosphate-lyase [(3S,6E)-nerolidol-forming]; (3S)-(E)-nerolidol synthase; (3S,6E)-nerolidol synthase; (E)-nerolidol synthase; FaNES1; R08374; nerolidol synthase): H2O + Farnesyldiphosphate = PPi + H+ + Nerolidol
